Canto-Encalada2022-FBA of simultaneous degradation of ammonia and pollutants (BioModels BIOMD0000001061): Selenocompound metabolism
Organism: Nitrosomonas europaea
1 reaction and 1 gene.
The model assigns no subsystems; reactions are grouped by the KEGG pathway of their KEGG reaction, so a group may be only a fragment of its pathway.

1. Selenophosphate synthase (SELNPS), EC 2.7.9.3
   ATP + H2O + Selenide → AMP + Phosphate + Selenophosphate  (cytosol)
   Genes: ALW85_RS03835